Pathway figure: The unique metabolic pathway of specialized citrate-producing osteoblasts
Paper: The Important Role and Implications of Citrate in the Composition, Structure, and Function of Oral/Periodontal/Craniofacial Tissues. LC Costello, et al. Madridge J Dent Oral Surg. 2018;3(1):85-90. PMC6426309, F2

Caption: The unique metabolic pathway of specialized citrate-producing osteoblasts. Blue shows Ca-transporter (CA-Tr). Red shows ZIP1 zinc uptake of zinc, which inhibits m-aconitase activity so that citrate oxidation via the Krebs cycle is aborted; and the citrate is incorporated into bone
